RHPN2 (rhophilin, Rho GTPase binding protein 2)
Signalling relations curated in SPIKE. Organism: Homo sapiens.

- Interacts with: TRAF6 (Y2H) [PMID 17145710]; FTSJ1 (Y2H) [PMID 17145710]; SFN [PMID 15778465]; HLA-C (Y2H) [PMID 17145710]; TNFRSF10D (Y2H) [PMID 17145710]; KRT18 (IP) [PMID 16189514]; ATG5 (Y2H) [PMID 17145710]; HNF1A (Y2H) [PMID 17145710, 17353931]; VHL (Y2H) [PMID 17145710]